Curated chemical-gene interactions, Comparative Toxicogenomics Database
Organism: Musca domestica

Interactions in context:
- RDL gene mutant form results in decreased susceptibility to the compound (PMID 9087552)

Compound: Dieldrin (MeSH D004026)
